3,4-dihydroxyphenylethyleneglycol + NAD(+) = 3,4-dihydroxymandelaldehyde + NADH + H(+)
Rhea reaction RHEA:31147

Left side:
- 3,4-dihydroxyphenylethyleneglycol: CHEBI:1387; formula C8H10O4, charge 0; SMILES OCC(O)c1ccc(O)c(O)c1
- NAD(+) [NAD(1−)]: CHEBI:57540; formula C21H26N7O14P2, charge -1; SMILES NC(=O)c1ccc[n+]([C@@H]2O[C@H](COP(=O)([O-])OP(=O)([O-])OC[C@H]3O[C@@H](n4cnc5c(N)ncnc54)[C@H](O)[C@@H]3O)[C@@H](O)[C@H]2O)c1
Right side:
- 3,4-dihydroxymandelaldehyde: CHEBI:27852; formula C8H8O4, charge 0; SMILES O=CC(O)c1ccc(O)c(O)c1
- NADH [NADH(2−)]: CHEBI:57945; formula C21H27N7O14P2, charge -2; SMILES NC(=O)C1=CN([C@@H]2O[C@H](COP(=O)([O-])OP(=O)([O-])OC[C@H]3O[C@@H](n4cnc5c(N)ncnc54)[C@H](O)[C@@H]3O)[C@@H](O)[C@H]2O)C=CC1
- H(+) [hydron]: CHEBI:15378; formula H, charge 1; SMILES [H+]
Reaction SMILES (left to right): OCC(O)C1=CC(O)=C(O)C=C1.NC(=O)C1=CC=C[N+]([C@@H]2O[C@H](COP(=O)([O-])OP(=O)([O-])OC[C@H]3O[C@@H](N4C=NC5=C4N=CN=C5N)[C@H](O)[C@@H]3O)[C@@H](O)[C@H]2O)=C1>>[H]C(=O)C(O)C1=CC(O)=C(O)C=C1.NC(=O)C1=CN([C@@H]2O[C@H](COP(=O)([O-])OP(=O)([O-])OC[C@H]3O[C@@H](N4C=NC5=C4N=CN=C5N)[C@H](O)[C@@H]3O)[C@@H](O)[C@H]2O)C=CC1.[H+]
Status: approved, chemically balanced.
Cross-references: MetaCyc RXN-10911; KEGG R04880
